SBML model, repository sybila/biodivine-boolean-models: Kynurenine pathway (part 2 of 2)

Organism: Homo sapiens

- PPi (3-)_simple_molecule: level 1 if sa95 = 1 and sa94 = 1 and csa3 = 1; otherwise 0
   inputs: NAMN_simple_molecule_Mitochondrial Matrix (activates), ATP_simple_molecule_Mitochondrial Matrix (sa94) (activates), NMNAT3:Mg2+_complex (activates)
   https://identifiers.org/reactome:R-HSA-200474.4
- NAAD_simple_molecule_Mitochondrial Matrix: level 1 if sa95 = 1 and sa94 = 1 and csa3 = 1; otherwise 0
   inputs: NAMN_simple_molecule_Mitochondrial Matrix (activates), ATP_simple_molecule_Mitochondrial Matrix (sa94) (activates), NMNAT3:Mg2+_complex (activates)
   https://identifiers.org/reactome:R-HSA-200474.4
- H+_ion_Mitochondrial Matrix: level 1 if sa101 = 1 and sa103 = 1 and sa106 = 1 or sa108 = 1 and sa107 = 1 and sa324 = 1; otherwise 0
   inputs: S-NADPHX_simple_molecule (activates), ATP_simple_molecule_Mitochondrial Matrix (sa103) (activates), CARKD (activates), NAD+_simple_molecule_Mitochondrial Matrix (activates), ATP_simple_molecule_Mitochondrial Matrix (sa107) (activates), NADK2 (activates)
   https://identifiers.org/reactome:R-HSA-6806967.2 https://identifiers.org/reactome:R-HSA-8955030.1
- ADP_simple_molecule_Mitochondrial Matrix: level 1 if sa101 = 1 and sa103 = 1 and sa106 = 1 or sa108 = 1 and sa107 = 1 and sa324 = 1; otherwise 0
   inputs: S-NADPHX_simple_molecule (activates), ATP_simple_molecule_Mitochondrial Matrix (sa103) (activates), CARKD (activates), NAD+_simple_molecule_Mitochondrial Matrix (activates), ATP_simple_molecule_Mitochondrial Matrix (sa107) (activates), NADK2 (activates)
   https://identifiers.org/reactome:R-HSA-6806967.2 https://identifiers.org/reactome:R-HSA-8955030.1
- NADPH_simple_molecule_Mitochondrial Matrix: level 1 if sa101 = 1 and sa103 = 1 and sa106 = 1; otherwise 0
   inputs: S-NADPHX_simple_molecule (activates), ATP_simple_molecule_Mitochondrial Matrix (sa103) (activates), CARKD (activates)
   https://identifiers.org/reactome:R-HSA-6806967.2
- S-NADPHX_simple_molecule: level 1 if sa102 = 1 and sa329 = 1; otherwise 0
   inputs: R-NADPHX_simple_molecule (activates), APOA1BP (activates)
   https://identifiers.org/reactome:R-HSA-6806966.2
- NADP+_simple_molecule_Mitochondrial Matrix: level 1 if sa108 = 1 and sa107 = 1 and sa324 = 1; otherwise 0
   inputs: NAD+_simple_molecule_Mitochondrial Matrix (activates), ATP_simple_molecule_Mitochondrial Matrix (sa107) (activates), NADK2 (activates)
   https://identifiers.org/reactome:R-HSA-8955030.1
- Pi_simple_molecule: level 1 if sa101 = 1 and sa103 = 1 and sa106 = 1; otherwise 0
   inputs: S-NADPHX_simple_molecule (activates), ATP_simple_molecule_Mitochondrial Matrix (sa103) (activates), CARKD (activates)
   https://identifiers.org/reactome:R-HSA-6806967.2
- NCA_simple_molecule: level 1 if sa268 = 1; otherwise 0
   inputs: SLC22A13 (activates)
   https://identifiers.org/reactome: R-HSA-8869603.2
- PPi_simple_molecule_Cytosol (sa192): level 1 if (sa188 = 1 or sa191 = 1) and sa189 = 1 and sa187 = 1 and sa190 = 1; otherwise 0
   inputs: NCA_simple_molecule (activates), PRPP_simple_molecule_Cytosol (sa187) (activates), H+_ion_Cytosol (sa190) (activates), NAPRT1 (activates), Mg2+_ion (activates)
   https://identifiers.org/reactome: R-HSA-197186.3
- PPi_simple_molecule_Cytosol (sa193): level 1 if sa221 = 1 and sa210 = 1 and sa206 = 1; otherwise 0
   inputs: NAM_simple_molecule_Cytosol (activates), PRPP_simple_molecule_Cytosol (sa210) (activates), NAMPT (activates)
   https://identifiers.org/reactome: R-HSA-197250.2
- H2O_simple_molecule_Cytosol (sa194): level 1 if sa41 = 1 and sa202 = 1 and sa195 = 1 and sa207 = 1; otherwise 0
   inputs: QUIN_simple_molecule (activates), PRPP_simple_molecule_Cytosol (sa202) (activates), H+_ion_Cytosol (sa195) (activates), QPRT (activates)
   https://identifiers.org/reactome:R-HSA-197268.3
- NAMN_simple_molecule_Cytosol: level 1 if sa224 = 1 and sa218 = 1 and sa236 = 1 or sa224 = 1 and sa218 = 1 and sa215 = 1 or (sa188 = 1 or sa191 = 1) and sa189 = 1 and sa187 = 1 and sa190 = 1 or sa221 = 1 and sa210 = 1 and sa206 = 1 or sa41 = 1 and sa202 = 1 and sa195 = 1 and sa207 = 1; otherwise 0
   inputs: NAR_simple_molecule (activates), ATP_simple_molecule_Cytosol (sa218) (activates), NMRK1 (activates), NMRK2_Cytosol (sa215) (activates), NCA_simple_molecule (activates), PRPP_simple_molecule_Cytosol (sa187) (activates), H+_ion_Cytosol (sa190) (activates), NAPRT1 (activates), Mg2+_ion (activates), NAM_simple_molecule_Cytosol (activates), PRPP_simple_molecule_Cytosol (sa210) (activates), NAMPT (activates), QUIN_simple_molecule (activates), PRPP_simple_molecule_Cytosol (sa202) (activates), H+_ion_Cytosol (sa195) (activates), QPRT (activates)
   https://identifiers.org/reactome:R-HSA-8869606.3 https://identifiers.org/reactome: R-HSA-8869607.3 https://identifiers.org/reactome: R-HSA-197186.3 https://identifiers.org/reactome: R-HSA-197250.2 https://identifiers.org/reactome:R-HSA-197268.3
- NAAD_simple_molecule_Cytosol: level 1 if sa199 = 1 and csa16 = 1; otherwise 0
   inputs: NAMN_simple_molecule_Cytosol (activates), NMNAT2:Mg2+_complex (activates)
   https://identifiers.org/reactome:R-HSA-197235.5
- CO2_simple_molecule_Cytosol (sa201): level 1 if sa41 = 1 and sa202 = 1 and sa195 = 1 and sa207 = 1; otherwise 0
   inputs: QUIN_simple_molecule (activates), PRPP_simple_molecule_Cytosol (sa202) (activates), H+_ion_Cytosol (sa195) (activates), QPRT (activates)
   https://identifiers.org/reactome:R-HSA-197268.3
- PPi(3-)_simple_molecule_Cytosol (sa203): level 1 if sa199 = 1 and csa16 = 1; otherwise 0
   inputs: NAMN_simple_molecule_Cytosol (activates), NMNAT2:Mg2+_complex (activates)
   https://identifiers.org/reactome:R-HSA-197235.5
- PPi_simple_molecule_Cytosol (sa211): level 1 if sa200 = 1 and sa204 = 1 and sa197 = 1 and sa205 = 1 and sa208 = 1; otherwise 0
   inputs: NAAD_simple_molecule_Cytosol (activates), ATP_simple_molecule_Cytosol (sa204) (activates), L-Gln_simple_molecule (activates), H2O_simple_molecule_Cytosol (sa205) (activates), NADSYN1 (activates)
   https://identifiers.org/reactome: R-HSA-197271.2
- L-Glu_simple_molecule: level 1 if sa200 = 1 and sa204 = 1 and sa197 = 1 and sa205 = 1 and sa208 = 1; otherwise 0
   inputs: NAAD_simple_molecule_Cytosol (activates), ATP_simple_molecule_Cytosol (sa204) (activates), L-Gln_simple_molecule (activates), H2O_simple_molecule_Cytosol (sa205) (activates), NADSYN1 (activates)
   https://identifiers.org/reactome: R-HSA-197271.2
- AMP_simple_molecule_Cytosol: level 1 if sa200 = 1 and sa204 = 1 and sa197 = 1 and sa205 = 1 and sa208 = 1; otherwise 0
   inputs: NAAD_simple_molecule_Cytosol (activates), ATP_simple_molecule_Cytosol (sa204) (activates), L-Gln_simple_molecule (activates), H2O_simple_molecule_Cytosol (sa205) (activates), NADSYN1 (activates)
   https://identifiers.org/reactome: R-HSA-197271.2
- ADP_simple_molecule_Cytosol (sa217): level 1 if sa238 = 1 and sa239 = 1 and sa236 = 1 or sa238 = 1 and sa239 = 1 and sa237 = 1; otherwise 0
   inputs: NR_simple_molecule (activates), ATP_simple_molecule_Cytosol (sa239) (activates), NMRK1 (activates), NMRK2_Cytosol (sa237) (activates)
   https://identifiers.org/reactome:R-HSA-8869633.3 https://identifiers.org/reactome:R-HSA-8869627.3
- H+_ion_Cytosol (sa219): level 1 if sa224 = 1 and sa218 = 1 and sa236 = 1 or sa224 = 1 and sa218 = 1 and sa215 = 1; otherwise 0
   inputs: NAR_simple_molecule (activates), ATP_simple_molecule_Cytosol (sa218) (activates), NMRK1 (activates), NMRK2_Cytosol (sa215) (activates)
   https://identifiers.org/reactome:R-HSA-8869606.3 https://identifiers.org/reactome: R-HSA-8869607.3
- MNA_simple_molecule: level 1 if sa221 = 1 and sa232 = 1 and sa214 = 1; otherwise 0
   inputs: NAM_simple_molecule_Cytosol (activates), AdoMet_simple_molecule (activates), NNMT (activates)
   https://identifiers.org/reactome: R-HSA-5359451.1
- NAM_simple_molecule_Cytosol: level 1 if sa222 = 1 and sa233 = 1 and sa209 = 1; otherwise 0
   inputs: NAD+_simple_molecule_Cytosol (sa222) (activates), (ADP-D-ribosyl)(n)-acceptor_simple_molecule (activates), PARPs (activates)
   https://identifiers.org/reactome:R-HSA-8938073.1
- NAD+_simple_molecule_Cytosol (sa222): level 1 if sa200 = 1 and sa204 = 1 and sa197 = 1 and sa205 = 1 and sa208 = 1 or sa223 = 1 and sa229 = 1 and csa16 = 1; otherwise 0
   inputs: NAAD_simple_molecule_Cytosol (activates), ATP_simple_molecule_Cytosol (sa204) (activates), L-Gln_simple_molecule (activates), H2O_simple_molecule_Cytosol (sa205) (activates), NADSYN1 (activates), NMN_simple_molecule_Cytosol (activates), ATP_simple_molecule_Cytosol (sa229) (activates), NMNAT2:Mg2+_complex (activates)
   https://identifiers.org/reactome: R-HSA-197271.2 https://identifiers.org/reactome:R-HSA-8939959.2
- NMN_simple_molecule_Cytosol: level 1 if sa238 = 1 and sa239 = 1 and sa236 = 1 or sa238 = 1 and sa239 = 1 and sa237 = 1; otherwise 0
   inputs: NR_simple_molecule (activates), ATP_simple_molecule_Cytosol (sa239) (activates), NMRK1 (activates), NMRK2_Cytosol (sa237) (activates)
   https://identifiers.org/reactome:R-HSA-8869633.3 https://identifiers.org/reactome:R-HSA-8869627.3
- ADP_simple_molecule_Cytosol (sa226): level 1 if sa224 = 1 and sa218 = 1 and sa236 = 1 or sa224 = 1 and sa218 = 1 and sa215 = 1; otherwise 0
   inputs: NAR_simple_molecule (activates), ATP_simple_molecule_Cytosol (sa218) (activates), NMRK1 (activates), NMRK2_Cytosol (sa215) (activates)
   https://identifiers.org/reactome:R-HSA-8869606.3 https://identifiers.org/reactome: R-HSA-8869607.3
- PPi(3-)_simple_molecule_Cytosol (sa228): level 1 if sa223 = 1 and sa229 = 1 and csa16 = 1; otherwise 0
   inputs: NMN_simple_molecule_Cytosol (activates), ATP_simple_molecule_Cytosol (sa229) (activates), NMNAT2:Mg2+_complex (activates)
   https://identifiers.org/reactome:R-HSA-8939959.2
- AdoHcy_simple_molecule: level 1 if sa221 = 1 and sa232 = 1 and sa214 = 1; otherwise 0
   inputs: NAM_simple_molecule_Cytosol (activates), AdoMet_simple_molecule (activates), NNMT (activates)
   https://identifiers.org/reactome: R-HSA-5359451.1
- (ADP-D-ribosyl)(n+1)-acceptor_simple_molecule: level 1 if sa222 = 1 and sa233 = 1 and sa209 = 1; otherwise 0
   inputs: NAD+_simple_molecule_Cytosol (sa222) (activates), (ADP-D-ribosyl)(n)-acceptor_simple_molecule (activates), PARPs (activates)
   https://identifiers.org/reactome:R-HSA-8938073.1
- H+_ion_Cytosol (sa235): level 1 if sa238 = 1 and sa239 = 1 and sa236 = 1 or sa238 = 1 and sa239 = 1 and sa237 = 1; otherwise 0
   inputs: NR_simple_molecule (activates), ATP_simple_molecule_Cytosol (sa239) (activates), NMRK1 (activates), NMRK2_Cytosol (sa237) (activates)
   https://identifiers.org/reactome:R-HSA-8869633.3 https://identifiers.org/reactome:R-HSA-8869627.3
- ADP_simple_molecule_Cytosol (sa240): level 1 if sa222 = 1 and sa227 = 1 and csa17 = 1; otherwise 0
   inputs: NAD+_simple_molecule_Cytosol (sa222) (activates), ATP_simple_molecule_Cytosol (sa227) (activates), NADK:Zn2+ tetramer_complex (activates)
   https://identifiers.org/reactome: R-HSA-197198.2
- NADP+_simple_molecule_Cytosol (sa241): level 1 if sa222 = 1 and sa227 = 1 and csa17 = 1; otherwise 0
   inputs: NAD+_simple_molecule_Cytosol (sa222) (activates), ATP_simple_molecule_Cytosol (sa227) (activates), NADK:Zn2+ tetramer_complex (activates)
   https://identifiers.org/reactome: R-HSA-197198.2
- H+_ion_default_compartment (sa252): level 1 if sa256 = 1 and sa255 = 1 and sa264 = 1 or sa256 = 1 and sa255 = 1 and sa265 = 1; otherwise 0
   inputs: NAD+_simple_molecule_default_compartment (activates), H2O_simple_molecule_default_compartment (sa255) (activates), BST1 (activates), CD38 (activates)
   https://identifiers.org/reactome:R-HSA-8870346.2 https://identifiers.org/reactome: R-HSA-8938076.1
- NAM_simple_molecule_default_compartment: level 1 if sa256 = 1 and sa255 = 1 and sa264 = 1 or sa256 = 1 and sa255 = 1 and sa265 = 1; otherwise 0
   inputs: NAD+_simple_molecule_default_compartment (activates), H2O_simple_molecule_default_compartment (sa255) (activates), BST1 (activates), CD38 (activates)
   https://identifiers.org/reactome:R-HSA-8870346.2 https://identifiers.org/reactome: R-HSA-8938076.1
- H2O2_simple_molecule: level 1 if sa249 = 1 and sa250 = 1 and sa251 = 1 and csa20 = 1; otherwise 0
   inputs: dh-beta-NAD_simple_molecule (activates), O2_ion (activates), H+_ion_default_compartment (sa251) (activates), RNLS:FAD_complex (activates)
   https://identifiers.org/reactome:R-HSA-8956458.1
- NAD+_simple_molecule_default_compartment: level 1 if sa249 = 1 and sa250 = 1 and sa251 = 1 and csa20 = 1; otherwise 0
   inputs: dh-beta-NAD_simple_molecule (activates), O2_ion (activates), H+_ion_default_compartment (sa251) (activates), RNLS:FAD_complex (activates)
   https://identifiers.org/reactome:R-HSA-8956458.1
- ADP-ribose_simple_molecule: level 1 if sa256 = 1 and sa255 = 1 and sa264 = 1 or sa256 = 1 and sa255 = 1 and sa265 = 1; otherwise 0
   inputs: NAD+_simple_molecule_default_compartment (activates), H2O_simple_molecule_default_compartment (sa255) (activates), BST1 (activates), CD38 (activates)
   https://identifiers.org/reactome:R-HSA-8870346.2 https://identifiers.org/reactome: R-HSA-8938076.1
- Pi_ion_default_compartment (sa259): level 1 if sa256 = 1 and sa257 = 1 and csa35 = 1; otherwise 0
   inputs: NAD+_simple_molecule_default_compartment (activates), H2O_simple_molecule_default_compartment (sa257) (activates), NT5E:Zn2+_complex (activates)
   https://identifiers.org/reactome:R-HSA-8940070.2
- NMN_simple_molecule_default_compartment: level 1 if sa256 = 1 and sa257 = 1 and csa35 = 1; otherwise 0
   inputs: NAD+_simple_molecule_default_compartment (activates), H2O_simple_molecule_default_compartment (sa257) (activates), NT5E:Zn2+_complex (activates)
   https://identifiers.org/reactome:R-HSA-8940070.2
- Pi_ion_default_compartment (sa262): level 1 if sa260 = 1 and sa261 = 1 and csa35 = 1; otherwise 0
   inputs: NMN_simple_molecule_default_compartment (activates), H2O_simple_molecule_default_compartment (sa261) (activates), NT5E:Zn2+_complex (activates)
   https://identifiers.org/reactome:R-HSA-8940074.4
- NRNAM_simple_molecule: level 1 if sa260 = 1 and sa261 = 1 and csa35 = 1; otherwise 0
   inputs: NMN_simple_molecule_default_compartment (activates), H2O_simple_molecule_default_compartment (sa261) (activates), NT5E:Zn2+_complex (activates)
   https://identifiers.org/reactome:R-HSA-8940074.4
- NMNH_simple_molecule: level 1 if sa286 = 1 and sa288 = 1 and sa284 = 1 and sa289 = 1; otherwise 0
   inputs: NADH_simple_molecule_Peroxisomal Matrix (activates), AMP_simple_molecule_Peroxisomal Matrix (activates), H2O_simple_molecule_Peroxisomal Matrix (activates), NUDT12 (activates)
   https://identifiers.org/reactome:R-HSA-6809287.2
- H+_ion_Peroxisomal Matrix: level 1 if sa286 = 1 and sa288 = 1 and sa284 = 1 and sa289 = 1; otherwise 0
   inputs: NADH_simple_molecule_Peroxisomal Matrix (activates), AMP_simple_molecule_Peroxisomal Matrix (activates), H2O_simple_molecule_Peroxisomal Matrix (activates), NUDT12 (activates)
   https://identifiers.org/reactome:R-HSA-6809287.2
- NAAD_simple_molecule_Nucleoplasm: level 1 if sa291 = 1 and sa293 = 1 and csa26 = 1; otherwise 0
   inputs: NAMN_simple_molecule_Nucleoplasm (activates), ATP_simple_molecule_Nucleoplasm (activates), NMNAT1:Zn2+_complex (activates)
   https://identifiers.org/reactome:R-HSA-200512.4
- PPi(3-)_simple_molecule_Nucleoplasm: level 1 if sa291 = 1 and sa293 = 1 and csa26 = 1; otherwise 0
   inputs: NAMN_simple_molecule_Nucleoplasm (activates), ATP_simple_molecule_Nucleoplasm (activates), NMNAT1:Zn2+_complex (activates)
   https://identifiers.org/reactome:R-HSA-200512.4
- PGI2_simple_molecule: level 1 if sa317 = 1 and sa339 = 1; otherwise 0
   inputs: PGH2_simple_molecule (activates), PTGIS (activates)
   https://identifiers.org/reactome: R-HSA-76496.2
- PGH2_simple_molecule: level 1 if (sa315 = 1 or sa220 = 1) and sa321 = 1 and sa320 = 1 and sa319 = 1 and csa34 = 0; otherwise 0
   inputs: PGG2_simple_molecule (activates), e-_ion (activates), H+_ion_ER Lumen (activates), PTGS2 (activates), PTCS2:celecoxib_complex (inhibits), MNA_simple_molecule (activates)
   https://identifiers.org/reactome:R-HSA-2309773.4
- H2O_simple_molecule_ER Lumen: level 1 if (sa315 = 1 or sa220 = 1) and sa321 = 1 and sa320 = 1 and sa319 = 1 and csa34 = 0; otherwise 0
   inputs: PGG2_simple_molecule (activates), e-_ion (activates), H+_ion_ER Lumen (activates), PTGS2 (activates), PTCS2:celecoxib_complex (inhibits), MNA_simple_molecule (activates)
   https://identifiers.org/reactome:R-HSA-2309773.4
- monocarboxylates transported by SLC5A8_simple_molecule_Cytosol: level 1 if sa338 = 1 and sa336 = 1 and sa269 = 1; otherwise 0
   inputs: monocarboxylates transported by SLC5A8_simple_molecule_default_compartment (activates), Na+_ion_default_compartment (activates), SLC5A8 (activates)
   https://identifiers.org/reactome:R-HSA-429749.2
- Na+_ion_Cytosol: level 1 if sa338 = 1 and sa336 = 1 and sa269 = 1; otherwise 0
   inputs: monocarboxylates transported by SLC5A8_simple_molecule_default_compartment (activates), Na+_ion_default_compartment (activates), SLC5A8 (activates)
   https://identifiers.org/reactome:R-HSA-429749.2
- HMOX1_rna: level 1 if sa62 = 1 or sa64 = 1 or sa31 = 1; otherwise 0
   inputs: IFN-G (activates), NO_simple_molecule (activates), 3HAA_simple_molecule (activates)
   PMID 15249210, PMID 11287117, PMID 12706494
- HMOX1_Cytosol (sa351): level 1 if sa341 = 1; otherwise 0
   inputs: HMOX1_rna (activates)
- HMOX1_Cytosol (sa352): level 1 if sa351 = 1 and sa350 = 1; otherwise 0
   inputs: HMOX1_Cytosol (sa351) (activates), Orf3a (activates)
   Could not find this site in identifiers.org. This interaction is described in the Gordon et.al. preprint. https://www.biorxiv.org/content/10.1101/2020.03.22.002386v3
- H2O_simple_molecule_Cytosol (sa353): level 1 if sa355 = 1 and sa358 = 1 and sa356 = 1 and sa352 = 1; otherwise 0
   inputs: Heme_simple_molecule (activates), O2_simple_molecule_Cytosol (sa358) (activates), NADPH_simple_molecule_Cytosol (sa356) (activates), HMOX1_Cytosol (sa352) (activates)
   https://identifiers.org/reactome:R-HSA-189398.2
- NADP+_simple_molecule_Cytosol (sa354): level 1 if sa355 = 1 and sa358 = 1 and sa356 = 1 and sa352 = 1; otherwise 0
   inputs: Heme_simple_molecule (activates), O2_simple_molecule_Cytosol (sa358) (activates), NADPH_simple_molecule_Cytosol (sa356) (activates), HMOX1_Cytosol (sa352) (activates)
   https://identifiers.org/reactome:R-HSA-189398.2
- Fe2+_ion: level 1 if sa355 = 1 and sa358 = 1 and sa356 = 1 and sa352 = 1; otherwise 0
   inputs: Heme_simple_molecule (activates), O2_simple_molecule_Cytosol (sa358) (activates), NADPH_simple_molecule_Cytosol (sa356) (activates), HMOX1_Cytosol (sa352) (activates)
   https://identifiers.org/reactome:R-HSA-189398.2
- Biliverdin_simple_molecule: level 1 if sa355 = 1 and sa358 = 1 and sa356 = 1 and sa352 = 1; otherwise 0
   inputs: Heme_simple_molecule (activates), O2_simple_molecule_Cytosol (sa358) (activates), NADPH_simple_molecule_Cytosol (sa356) (activates), HMOX1_Cytosol (sa352) (activates)
   https://identifiers.org/reactome:R-HSA-189398.2
- CO_simple_molecule: level 1 if sa355 = 1 and sa358 = 1 and sa356 = 1 and sa352 = 1; otherwise 0
   inputs: Heme_simple_molecule (activates), O2_simple_molecule_Cytosol (sa358) (activates), NADPH_simple_molecule_Cytosol (sa356) (activates), HMOX1_Cytosol (sa352) (activates)
   https://identifiers.org/reactome:R-HSA-189398.2
- Effector T-cell apoptosis_phenotype: level 1 if sa2 = 0; otherwise 0
   inputs: L-Tryptophan_simple_molecule_default_compartment (inhibits)
   PMID 21041655
- CA_simple_molecule: level 1 if sa31 = 1; otherwise 0
   inputs: 3HAA_simple_molecule (activates)
   PMID 17476692
- Th1 cell cytokine production_phenotype: level 1 if sa31 = 0; otherwise 0
   inputs: 3HAA_simple_molecule (inhibits)
   PMID 23123095
- T-cell apoptosis_phenotype: level 1 if sa373 = 1 or sa32 = 1 and sa17 = 1 and sa31 = 1; otherwise 0
   inputs: CA_simple_molecule (activates), 3HKYN_simple_molecule (activates), L-Kynurenine_simple_molecule (activates), 3HAA_simple_molecule (activates)
   PMID 17476692, PMID 12186837
- Dendritic cell maturation_phenotype: level 1 if sa31 = 1 and sa32 = 1; otherwise 0
   inputs: 3HAA_simple_molecule (activates), 3HKYN_simple_molecule (activates)
   PMID 17948274
- NADP+_simple_molecule_Cytosol (sa380): level 1 if sa378 = 1 and sa379 = 1 and sa383 = 1 and sa60 = 1; otherwise 0
   inputs: L-Arginine_simple_molecule (activates), NADPH_simple_molecule_Cytosol (sa379) (activates), O2_simple_molecule_Cytosol (sa383) (activates), iNOS (activates)
   PMID 15249210, PMID 11463332
- H+_ion_Cytosol (sa381): level 1 if sa378 = 1 and sa379 = 1 and sa383 = 1 and sa60 = 1; otherwise 0
   inputs: L-Arginine_simple_molecule (activates), NADPH_simple_molecule_Cytosol (sa379) (activates), O2_simple_molecule_Cytosol (sa383) (activates), iNOS (activates)
   PMID 15249210, PMID 11463332
- Citrulline_simple_molecule: level 1 if sa378 = 1 and sa379 = 1 and sa383 = 1 and sa60 = 1; otherwise 0
   inputs: L-Arginine_simple_molecule (activates), NADPH_simple_molecule_Cytosol (sa379) (activates), O2_simple_molecule_Cytosol (sa383) (activates), iNOS (activates)
   PMID 15249210, PMID 11463332